NH 125
Homo sapiens, Comparative Toxicogenomics Database, MeSH C414024

Effects on cell and tissue processes:
- NH 125 results in increased positive regulation of cell death, in Mammary Glands, Human, Cell Line, Tumor (PMID 25330770)
